Dolichyl phosphate D-mannose + G00006 <=> Dolichyl phosphate + G10595
KEGG reaction R06258

[Equation]
Dolichyl phosphate D-mannose + G00006 <=> Dolichyl phosphate + G10595

[Pathways]
N-Glycan biosynthesis (map00510)
Various types of N-glycan biosynthesis (map00513)
Metabolic pathways (map01100)

[Modules]
N-glycan precursor biosynthesis (M00055)

[Enzymes]
dolichyl-P-Man:Man5GlcNAc2-PP-dolichol alpha-1,3-mannosyltransferase (EC 2.4.1.258)

[Orthologs]
alpha-1,3-mannosyltransferase (ALG3, K03845): human ALG3; budding yeast ALG3; Arabidopsis ALG3

[Comment]
ALG3

[Cross-references]
RHEA: 29530
